BF9343_3234 {ECO:0000313|EMBL:CAH09015.1} (7alpha-hydroxysteroid dehydrogenase, Q5LA59), Bacteroides fragilis NCTC 9343

Lipid metabolism enzyme curated in SwissLipids (SLP:000001981). Curated reactions: 6.

1. NAD+ + cholate => NADH + 3alpha,12alpha-dihydroxy-7-oxo-5beta-cholanate + H+ (RHEA:19410)
2. chenodeoxycholate + NAD+ => 7-oxolithocholate + H+ + NADH (RHEA:42037)
3. 1 NAD+ + 1 glycocholate => 1 7-oxo-glycodeoxycholate + 1 NADH + 1 H+ (RHEA:53853)
4. 1 glycochenodeoxycholate + 1 NAD+ => 1 7-oxo-glycolithocholate + 1 NADH + 1 H+ (RHEA:53845)
5. 1 NAD+ + 1 taurocholate => 1 H+ + 1 7-oxo-taurodeoxycholate + 1 NADH (RHEA:53849)
6. 1 taurochenodeoxycholate + 1 NAD+ => 1 NADH + 1 7-oxo-taurolithocholate + 1 H+ (RHEA:53825)